ARK1 (SGD:S000004965)
GO-CAM causal activity model. Organism: Saccharomyces cerevisiae S288C.

Annotated activities:
- ARK1 acts in regulation of clathrin-dependent endocytosis [genetic interaction: PMID 12956961]
- ARK1 acts in actin filament organization [mutant phenotype: PMID 10087264]
- ARK1 has protein kinase activity [high throughput direct assay: PMID 16319894]
- ARK1 has protein serine/threonine kinase activity; input PAN1 [direct assay: PMID 17978096]
- ARK1 has protein serine/threonine kinase activity; input SLA1 [direct assay: PMID 17978096]
- ARK1 has protein serine/threonine kinase activity [mutant phenotype: PMID 10087264]
Other statements:
- ARK1 (located in actin cortical patch) [direct assay: PMID 10087264]
- ARK1 (located in mating projection tip) [high throughput direct assay: PMID 19053807]